High-throughput cluster 161
Organism: Saccharomyces cerevisiae S288C
Source: YHTP2008, clusters from affinity purification and mass spectrometry

Subunits:
- CDC2
- HYS2
- POL32

Related known complex: DNA polymerase delta (III) complex